Organism: Gluconacetobacter diazotrophicus (strain ATCC 49037 / DSM 5601 / CCUG 37298 / CIP 103539 / LMG 7603 / PAl5)

Member: Triosephosphate isomerase, gene tpiA (GDI1932), UniProt A9HJ86, EC 5.3.1.1
  D-glyceraldehyde 3-phosphate = dihydroxyacetone phosphate [RHEA:18585]
  Location: Cytoplasm
  Function: Involved in the gluconeogenesis. Catalyzes stereospecifically the conversion of dihydroxyacetone phosphate (DHAP) to D-glyceraldehyde-3-phosphate (G3P).
  Evidence for the pathway: by sequence model

Pathway: gluconeogenesis (carbohydrate biosynthesis) in Gluconacetobacter diazotrophicus (strain ATCC 49037 / DSM 5601 / CCUG 37298 / CIP 103539 / LMG 7603 / PAl5).
